Pathway of fatty acids provide energy in health cardiomyocytes
The Association Between Acylcarnitine Metabolites and Cardiovascular Disease in Chinese Patients With Type 2 Diabetes Mellitus. Shuo Zhao, et al. Front Endocrinol (Lausanne). 2020;11:212. PMC7214635, F2

(A) Pathway of fatty acids provide energy in health cardiomyocytes. Chain fatty acids provide energy through the production of acetyl coenzyme A under the combined catalysis of several enzymes. (B) Pathway of fatty acids provide energy in cardiomyocytes of type 2 diabetes mellitus patients with cardiovascular disease. Accumulation of free long-chain fatty acids inhibits complete oxidation of medium and short-chain fatty acids leading to increased medium and short-chain acyl-COA. Medium and short-chain acylcarnitine increases due to the combination of these acyl-COA and carnitine. FA, fatty acid; COA, Coenzyme A; CPT 1, carnitine palmitoyltransferase 1; CACT, carnitine acylcarnitine translocase; CPT 2, carnitine palmitoyltransferase 2; VLCAD, very long-chain acyl-coA dehydrogenase; ECH, enoyl-CoA hydratase; LCHAD, long-chain 3-hydroxyacyl-CoA-dehydrogenase; LCKAT, long-chain ketoacyl-CoA Thiolase; MCAD, medium-chain acyl-CoA dehydrogenase; MCKAT, medium-chain 3-ketoacyl-CoA thiolase; TCA, tricarboxylic acid.
